Possible Homo sapiens genes, matched automatically to the figure's text: NCF1, CAV1, GAA, RAC1, BAX, ATG5, PC, BCL2

Caption: Recruitment of NCF-1 by melatonin into the MT2 receptor blocks V. vulnificus-induced NOX2-dependent ROS production, which inhibits PKCα/JNK signaling pathway-activated mitochondrial apoptosis and autophagic cell death
Paper: Melatonin inhibits apoptotic cell death induced by Vibrio vulnificus VvhA via melatonin receptor 2 coupling with NCF-1. Sei-Jung Lee, et al. Cell Death Dis. 2018 Feb;9(2):48. PMC5833450, Fig. 6
Pathway figure: Melatonin-induced signaling pathway
